One subsystem of Ankrah2021 - Genome scale metabolic model of Drosophila gut microbe Lactobacillus plantarum (BioModels MODEL2002040006), a genome-scale metabolic model of Lactiplantibacillus plantarum: 2 reactions and 2 genes.

1. UDP-N-acetylglucosamine:undecaprenylphosphate N-acetylglucosamine -1-phosphate transferase, EC 2.7.8.33
   UDP-N-acetyl-D-glucosamine + Undecaprenyl phosphate <-> UMP + Undecaprenyl diphospho N-acetyl-glucosamine  (cytoplasm)
   Genes: LpDm1_1214

2. UNAGAMAMT, EC 2.4.1.187
   UDP-N-acetyl-D-mannosamine + Undecaprenyl diphospho N-acetyl-glucosamine -> H+ + UDP + Undecaprenyl-diphospho-N-acetylglucosamine-N-acetylmannosamine  (cytoplasm)
   Genes: LpDm1_0931

Subsystem: Cell wall biosynthesis